Organism: Mus musculus
Assembly: Homodimer

Components:
- Lgals1 (Galectin-1, UniProt P16045), 2 copies

Evidence: physical interaction evidence used in manual assertion (ECO:0000353); wwpdb:4lbq
References: PMID 25097826

Complex: Galectin-1 complex
Complex Portal accession: CPX-94
Also called: Beta-galactoside-binding lectin L-14-I complex; Lactose-binding lectin 1 complex

Galectin-1 complex binds a wide array of complex carbohydrates and takes part in several key cellular processes such as growth regulation, adhesion of cells, and release of mediator. High expression increases tumour survival and metastasis. Contributes to intestinal inflammation suppression by induction of apoptosis in activated T cells. It is a potential target of glycomimetics such as glycoclusters.

Properties: Protein contains one carbohydrate recognition domain (CRD) per monomer. CRD is lactose and N-acetyllactosamine specific.

Gene Ontology: galectin complex (GO:1990724); carbohydrate binding (GO:0030246); laminin binding (GO:0043236); positive regulation of apoptotic process (GO:0043065); cell-cell adhesion (GO:0098609); positive regulation of inflammatory response (GO:0050729)